MNXR172876: (R,R)-butanediol dehydrogenase

Reaction: acetoin (MNXM1092472) + NADH (MNXM10) = threo-2,3-Butanediol (MNXM1100208) + NAD(+) (MNXM8)
Not balanced or not checked.
Compounds:
- acetoin (MNXM1092472; chebi:15688), C4H8O2, charge 0, SMILES CC(=O)C(C)O
- NADH (MNXM10; chebi:57945), C21H27N7O14P2, charge -2, SMILES NC(=O)C1=CN([C@@H]2O[C@H](COP(=O)([O-])OP(=O)([O-])OC[C@H]3O[C@@H](N4C=NC5=C4N=CN=C5N)[C@H](O)[C@@H]3O)[C@@H](O)[C@H]2O)C=CC1
- threo-2,3-Butanediol (MNXM1100208; sabiorkM:31143)
- NAD(+) (MNXM8; chebi:57540), C21H26N7O14P2, charge -1, SMILES NC(=O)C1=CC=C[N+]([C@@H]2O[C@H](COP(=O)([O-])OP(=O)([O-])OC[C@H]3O[C@@H](N4C=NC5=C4N=CN=C5N)[C@H](O)[C@@H]3O)[C@@H](O)[C@H]2O)=C1
EC numbers: 1.1.1.4 ((R,R)-butanediol dehydrogenase)

The same reaction in each source database:
- SABIO-RK 15102: NAD+ + threo-2,3-Butanediol = NADH + H+ + Acetoin
